# cytochrome P450 family 2 subfamily C19
KEGG ortholog K17721
Symbol: CYP2C19
EC: 1.14.14.51, 1.14.14.52, 1.14.14.53, 1.14.14.75, 1.14.14.-

## Reactions catalysed
Arachidonate + [Reduced NADPH---hemoprotein reductase] + Oxygen <=> 19(S)-HETE + [Oxidized NADPH---hemoprotein reductase] + H2O (R07046)
Linoleate + Oxygen + NADPH + H+ <=> 9(10)-EpOME + NADP+ + H2O (R07055)
Linoleate + Oxygen + NADPH + H+ <=> 12(13)-EpOME + NADP+ + H2O (R07056)
Cyclophosphamide + NADPH + H+ + Oxygen <=> 4-Hydroxycyclophosphamide + NADP+ + H2O (R08275)
Ifosfamide + NADPH + H+ + Oxygen <=> 4-Hydroxyifosfamide + NADP+ + H2O (R08285)
Citalopram <=> Demethylcitalopram (R08343)

## Pathways
Arachidonic acid metabolism (map00590)
Linoleic acid metabolism (map00591)
Drug metabolism - cytochrome P450 (map00982)
Metabolic pathways (map01100)
Serotonergic synapse (map04726)
Chemical carcinogenesis - DNA adducts (map05204)

## Diseases
Poor drug metabolism (H01171)

## Functional classification
KEGG Orthology (KO) > Brite Hierarchies > Protein families: metabolism > Cytochrome P450
Enzymes > 1. Oxidoreductases > 1.14  Acting on paired donors, with incorporation or reduction of molecular oxygen > 1.14.14  With reduced flavin or flavoprotein as one donor, and incorporation of one atom of oxygen into the other donor > 1.14.14.51  (S)-limonene 6-monooxygenase
Enzymes > 1. Oxidoreductases > 1.14  Acting on paired donors, with incorporation or reduction of molecular oxygen > 1.14.14  With reduced flavin or flavoprotein as one donor, and incorporation of one atom of oxygen into the other donor > 1.14.14.52  (S)-limonene 7-monooxygenase
Enzymes > 1. Oxidoreductases > 1.14  Acting on paired donors, with incorporation or reduction of molecular oxygen > 1.14.14  With reduced flavin or flavoprotein as one donor, and incorporation of one atom of oxygen into the other donor > 1.14.14.53  (R)-limonene 6-monooxygenase
Enzymes > 1. Oxidoreductases > 1.14  Acting on paired donors, with incorporation or reduction of molecular oxygen > 1.14.14  With reduced flavin or flavoprotein as one donor, and incorporation of one atom of oxygen into the other donor > 1.14.14.75  fenbendazole monooxygenase (4'-hydroxylating)
Cytochrome P450 > Cytochrome P450, animal type > CYP2 family

## Genes in model organisms
Homo sapiens (human): CYP2C19

## Cross-references
GO: 0018675 0018676 0052741

## References
Romkes M et al. Cloning and expression of complementary DNAs for multiple members of the human cytochrome P450IIC subfamily. Biochemistry 30:3247-55 (1991) PMID:2009263
